# MYLK2
Organism: Homo sapiens
Protein name: Myosin light chain kinase 2, skeletal/cardiac muscle

Ligands in cell-cell communication lists:
CALM1 (Calmodulin-1): listed by CellTalkDB, Guide to Pharmacology (via LIANA), LRdb, NicheNet v1, NicheNet v2, OmniPath ligrecextra, iTALK; stimulation; PMID 32196115, 156362, 22908850
CALM2 (Calmodulin-2): listed by CellTalkDB, Guide to Pharmacology (via LIANA), LRdb, NicheNet v1, NicheNet v2, OmniPath ligrecextra, iTALK; stimulation; PMID 28461506, 156362
CALM3 (Calmodulin-3): listed by CellTalkDB, Guide to Pharmacology (via LIANA), LRdb, NicheNet v1, NicheNet v2, OmniPath ligrecextra, iTALK; stimulation; PMID 32196115, 156362
IL25 (Interleukin-25): listed by NicheNet v1; predicted
LAMB1 (Laminin subunit beta-1): listed by NicheNet v1; predicted